thiocoraline dithiol (cpd31910) in ModelSEED biochemistry

formula C48H57N10O12S6, charge -1, mass 1159.406; SMILES CSC[C@@H]1C(=O)SC[C@H](NC(=O)c2nc3ccccc3cc2O)C(=O)NCC(=O)N(C)[C@H](CS)C(=O)N(C)[C@H](CSC)C(=O)SC[C@H](NC(=O)c2nc3ccccc3cc2[O-])C(=O)NCC(=O)N(C)[C@H](CS)C(=O)N1C; InChIKey ZHCCHTJVOZJYMH-XLTUSUNSSA-M

MetaCyc CPD-18558

Formed in:
- 2 S-Adenosyl-L-methionine + S-demethyl-thiocoraline dithiol <=> 2 S-Adenosyl-homocysteine + 2 H+ + thiocoraline dithiol (rxn47682)
- 2 ATP + 4 S-Adenosyl-L-methionine + 2 L-Cysteine + 2 HQA-D-Cys-Gly-NRPS + 2 (S-methyl-L-cysteinyl)adenylate <=> 2 PPi + 4 AMP + 10 H+ + 2 ACP + thiocoraline dithiol (rxn58209)
Consumed in:
- O2 + thiocoraline dithiol <=> H2O2 + thiocoraline (rxn45971)